Reaction: H2O + 2ABz-Arg-Pro-Gly-Glu-Ser-Pro-Npa-Arg <-> Ser-Pro-Npa-Arg + 2ABz-Arg-Pro-Gly-Glu (SABIO-RK)
MetaNetX Reaction: MNXR172360

Mus musculus: meprin A (EC 3.4.24.18).
  - 2ABz-Arg-Pro-Gly-Glu-Ser-Pro-Npa-Arg + H2O => Ser-Pro-Npa-Arg + 2ABz-Arg-Pro-Gly-Glu; rate law Michaelis-Menten; pH 8.7; kcat 4.9 s^-1, concentration(unknown compound) 1.6e-08 M, Km(2ABz-Arg-Pro-Gly-Glu-Ser-Pro-Npa-Arg) 0.00122 M, kcat/Km(2ABz-Arg-Pro-Gly-Glu-Ser-Pro-Npa-Arg) 4050 M^-1 s^-1
Also curated for: Mus musculus EC 3.4.24.18 meprin A (PMID 1883833).